Pathway: 3,4-dihydroxybenzoate biosynthesis
Organism: Aspergillus fumigatus (strain CBS 144.89 / FGSC A1163 / CEA10) (Neosartorya fumigata)

Class: Aromatic compound metabolism

Sub-pathway: 3,4-dihydroxybenzoate from 3-dehydroquinate
Step 1 of 2: Catabolic 3-dehydroquinase 1, gene qutE1, UniProt B0XQT1, EC 4.2.1.10
  3-dehydroquinate = 3-dehydroshikimate + H2O [RHEA:21096]
  Evidence for the pathway: by sequence model
Step 1 of 2: Catabolic 3-dehydroquinase 2, gene qutE2, UniProt B0XZU3, EC 4.2.1.10
  3-dehydroquinate = 3-dehydroshikimate + H2O [RHEA:21096]
  Evidence for the pathway: by sequence model
